# [3H]mesulergine
Type: synthetic organic

Targets:
- 5-HT2B receptor [HTR2B] (antagonist, inverse agonist; pKd 7.9; human; PMID 15322733)
- 5-HT2C receptor [HTR2C] (antagonist, inverse agonist; pKd 8.7-9.3; human; PMID 12738034, 10217294)